MNXR167867: reaction in the MetaNetX namespace

Reaction: 1-hexadecanoylglycerone 3-phosphate (MNXM1061) + (9Z,12Z)-octadecadienoate (MNXM1108069) = hexadecanoate (MNXM108) + 1-(9Z,12Z)-octadecadienoylglycerone 3-phosphate (MNXM146769)
Mass and charge balanced.
Compounds:
- 1-hexadecanoylglycerone 3-phosphate (MNXM1061; chebi:58303), C19H35O7P, charge -2, SMILES CCCCCCCCCCCCCCCC(=O)OCC(=O)COP(=O)([O-])[O-]
- (9Z,12Z)-octadecadienoate (MNXM1108069; chebi:30245), C18H31O2, charge -1, SMILES CCCCC/C=C\C/C=C\CCCCCCCC(=O)[O-]
- hexadecanoate (MNXM108; chebi:7896), C16H31O2, charge -1, SMILES CCCCCCCCCCCCCCCC(=O)[O-]
- 1-(9Z,12Z)-octadecadienoylglycerone 3-phosphate (MNXM146769; chebi:77493), C21H35O7P, charge -2, SMILES CCCCC/C=C\C/C=C\CCCCCCCC(=O)OCC(=O)COP(=O)([O-])[O-]

The same reaction in each source database:
- Rhea 40755: 1-hexadecanoylglycerone 3-phosphate + (9Z,12Z)-octadecadienoate = 1-(9Z,12Z)-octadecadienoylglycerone 3-phosphate + hexadecanoate
